Cerebral autosomal recessive arteriopathy with subcortical infarcts and leukoencephalopathy
KEGG disease H01757
Also called: CARASIL
Category: Congenital malformation

Cerebral autosomal recessive arteriopathy with subcortical infarcts and leukoencephalopathy (CARASIL) is a very rare autosomal recessive vascular disorder characterized by nonhypertensive cerebral small-vessel disease with early adulthood onset subcortical infarcts, progressive motor and cognitive impairment, alopecia, and spondylosis. Until recently, this disorder was almost exclusively reported in the Asian population. It has been found that CARASIL is associated with mutations in the HTRA1 gene encoding HtrA serine protease 1.

[Genes]
- (CARASIL1) NOTCH3 (notch receptor 3)
- (CARASIL2) HTRA1 (HtrA serine peptidase 1)

[Pathways]
- Notch signaling pathway (hsa04330)

[Networks]
- NOTCH signaling (nt06511)

[Classification]
- Human diseases in ICD-11 classification > 08 Diseases of the nervous system > Cerebrovascular diseases > 8B22  Certain specified cerebrovascular diseases
- Pathway-based classification of diseases > Signal transduction > nt06511  NOTCH signaling

[Cross-references]
- ICD-11: 8B22.C1
- MeSH: C563990
- OMIM: 621295 600142

[References]
- Menezes Cordeiro I et al. Shifting the CARASIL paradigm: report of a non-Asian family and literature review. Stroke 46:1110-2 (2015) doi:10.1161/STROKEAHA.114.006735
- Pippucci T et al. Homozygous NOTCH3 null mutation and impaired NOTCH3 signaling in recessive early-onset arteriopathy and cavitating leukoencephalopathy. EMBO Mol Med 7:848-58 (2015) PMID:25870235 [CARASIL1]
- Hara K et al. Association of HTRA1 mutations and familial ischemic cerebral small-vessel disease. N Engl J Med 360:1729-39 (2009) PMID:19387015 [CARASIL2]
